Glycine, serine and threonine metabolism in Escherichia coli
Subsystem of Escherichia_coli_MG1655_HMOs (BioModels MODEL2405300001), a genome-scale metabolic model of Escherichia coli. It holds 28 reactions and 39 genes.
The model assigns no subsystems; reactions are grouped by the KEGG pathway of their KEGG reaction, so a group may be only a fragment of its pathway.

1. Aminoacetone:oxygen oxidoreductase(deaminating)(flavin-containing), EC 1.4.3.21, 1.4.3.4, 1.4.3.6
   Aminoacetone + H2O + O2 → Hydrogen peroxide + Methylglyoxal + Ammonium  (cytosol)

2. Aminopropanol dehydrogenase reversible, EC 1.1.1.75, 2.3.1.37
   Aminoacetone + H+ + Nicotinamide adenine dinucleotide - reduced ⇌ 1-Aminopropan-2-ol + Nicotinamide adenine dinucleotide  (cytosol)
   Genes: NP_418380.4

3. Aspartate kinase, EC 2.7.2.4
   L-Aspartate + ATP ⇌ 4-Phospho-L-aspartate + ADP  (cytosol)
   Genes: NP_414543.1 or NP_418375.1 or NP_418448.1

4. Aspartate-semialdehyde dehydrogenase, EC 1.2.1.11
   L-Aspartate 4-semialdehyde + Nicotinamide adenine dinucleotide phosphate + Phosphate ⇌ 4-Phospho-L-aspartate + H+ + Nicotinamide adenine dinucleotide phosphate - reduced  (cytosol)
   Genes: NP_416822.1 or NP_417891.1

5. Choline dehydrogenase, EC 1.1.1.1
   Choline + Nicotinamide adenine dinucleotide → Betaine aldehyde + H+ + Nicotinamide adenine dinucleotide - reduced  (cytosol)
   Genes: NP_414845.1 or NP_415757.1 or YP_026233.1

6. Betaine-aldehyde dehydrogenase, EC 1.2.1.8
   Betaine aldehyde + H2O + Nicotinamide adenine dinucleotide → Glycine betaine + 2 H+ + Nicotinamide adenine dinucleotide - reduced  (cytosol)
   Genes: NP_414846.1

7. Betaine-aldehyde dehydrogenase, EC 1.2.1.8
   Betaine aldehyde + H2O + Nicotinamide adenine dinucleotide phosphate → Glycine betaine + 2 H+ + Nicotinamide adenine dinucleotide phosphate - reduced  (cytosol)
   Genes: NP_414846.1

8. Hydroxypyruvate reductase (NADH), EC 1.1.1.26, 1.1.1.29, 1.1.1.81
   H+ + Hydroxypyruvate + Nicotinamide adenine dinucleotide - reduced → (R)-Glycerate + Nicotinamide adenine dinucleotide  (cytosol)
   Genes: NP_415551.2 or NP_418009.2

9. Glycerate kinase, EC 2.7.1.31
   ATP + (R)-Glycerate → 3-Phospho-D-glycerate + ADP + H+  (cytosol)
   Genes: NP_415047.1 or NP_417593.4

10. Phosphoglycerate dehydrogenase, EC 1.1.1.95
   3-Phospho-D-glycerate + Nicotinamide adenine dinucleotide → 3-Phosphohydroxypyruvate + H+ + Nicotinamide adenine dinucleotide - reduced  (cytosol)
   Genes: NP_417388.1

11. Phosphoserine transaminase, EC 2.6.1.52
   3-Phosphohydroxypyruvate + L-Glutamate → 2-Oxoglutarate + O-Phospho-L-serine  (cytosol)
   Genes: NP_415427.1

12. Phosphoserine phosphatase (L-serine), EC 3.1.3.3
   H2O + O-Phospho-L-serine → Phosphate + L-Serine  (cytosol)
   Genes: NP_418805.1

13. Glycine hydroxymethyltransferase, reversible, EC 2.1.2.1
   L-Serine + 5,6,7,8-Tetrahydrofolate ⇌ Glycine + H2O + 5,10-Methylenetetrahydrofolate  (cytosol)
   Genes: NP_417046.1

14. Glycine C-acetyltransferase, EC 2.3.1.29, 2.3.1.37
   Acetyl-CoA + Glycine ⇌ L-2-Amino-3-oxobutanoate + Coenzyme A  (cytosol)
   Genes: NP_418074.1

15. L-serine deaminase, EC 4.3.1.15, 4.3.1.17, 4.3.1.19
   L-Serine → Ammonium + Pyruvate  (cytosol)
   Genes: NP_416328.1 or NP_417277.1 or NP_417587.1 or NP_418164.4 or YP_026204.1

16. Tryptophan synthase (indoleglycerol phosphate), EC 4.2.1.20
   C'-(3-Indolyl)-glycerol 3-phosphate + L-Serine → Glyceraldehyde 3-phosphate + H2O + L-Tryptophan  (cytosol)
   Genes: NP_415777.1 or (NP_415776.1 and NP_415777.1)

17. Phosphoglycerate mutase, EC 5.4.2.1, 5.4.2.11, 5.4.2.12
   D-Glycerate 2-phosphate ⇌ 3-Phospho-D-glycerate  (cytosol)
   Genes: NP_415276.1 or NP_418069.1 or NP_418812.1

18. Glycerate kinase, EC 2.7.1.165, 2.7.1.31
   ATP + (R)-Glycerate → D-Glycerate 2-phosphate + ADP + H+  (cytosol)
   Genes: NP_417593.4

19. Hydroxypyruvate reductase (NADPH), EC 1.1.1.79, 1.1.1.81
   H+ + Hydroxypyruvate + Nicotinamide adenine dinucleotide phosphate - reduced → (R)-Glycerate + Nicotinamide adenine dinucleotide phosphate  (cytosol)
   Genes: NP_415551.2 or NP_418009.2

20. Homoserine dehydrogenase (NADPH), EC 1.1.1.3
   L-Homoserine + Nicotinamide adenine dinucleotide phosphate ⇌ L-Aspartate 4-semialdehyde + H+ + Nicotinamide adenine dinucleotide phosphate - reduced  (cytosol)
   Genes: NP_414543.1 or NP_418375.1

21. Homoserine kinase, EC 2.7.1.39
   ATP + L-Homoserine → ADP + H+ + O-Phospho-L-homoserine  (cytosol)
   Genes: NP_414544.1

22. Threonine synthase, EC 4.2.3.1
   H2O + O-Phospho-L-homoserine → Phosphate + L-Threonine  (cytosol)
   Genes: NP_414545.1

23. Threonine aldolase, EC 4.1.2.48, 4.1.2.5
   L-Threonine → Acetaldehyde + Glycine  (cytosol)
   Genes: NP_415391.1 or NP_417046.1

24. L-threonine dehydrogenase, EC 1.1.1.103
   Nicotinamide adenine dinucleotide + L-Threonine → L-2-Amino-3-oxobutanoate + H+ + Nicotinamide adenine dinucleotide - reduced  (cytosol)
   Genes: NP_416290.1 or NP_418073.1 or YP_026233.1

25. L-threonine deaminase, EC 4.3.1.19
   L-Threonine → 2-Oxobutanoate + Ammonium  (cytosol)
   Genes: NP_416328.1 or NP_417277.1 or NP_417587.1 or NP_418220.1

26. Phospho-L-serine phosphatase (periplasmic), EC 3.1.3.3
   H2O + O-Phospho-L-serine → Phosphate + L-Serine  (periplasm)
   Genes: NP_414917.2 or NP_418479.1

27. Sarcosine oxidase, EC 1.5.3.1
   H2O + O2 + Sarcosine → Formaldehyde + Glycine + Hydrogen peroxide  (cytosol)
   Genes: NP_415577.1

28. D-serine deaminase, EC 4.3.1.18
   D-Serine → Ammonium + Pyruvate  (cytosol)
   Genes: NP_416867.1

Genes: NP_418380.4, NP_416822.1, NP_417891.1, NP_414543.1, NP_418375.1, NP_418448.1, NP_414846.1, NP_414845.1, NP_415757.1, YP_026233.1, NP_417046.1, NP_418074.1, NP_415047.1, NP_417593.4, NP_415551.2, NP_418009.2, NP_414544.1, NP_417388.1, NP_415276.1, NP_418069.1, NP_418812.1, NP_415427.1, NP_418805.1, NP_414917.2, NP_418479.1, NP_415577.1, NP_416867.1, NP_416328.1, NP_417277.1, NP_417587.1, NP_418164.4, YP_026204.1, NP_415391.1, NP_416290.1, NP_418073.1, NP_418220.1, NP_414545.1, NP_415777.1, NP_415776.1